Automatic matches of the figure's words to Homo sapiens gene names (unchecked): NOTCH1, WNT8B, WNT9B, WNT10A, WNT2B, NOTCH3, WNT7B, WNT8A, ZEB1, WNT9A, NOTCH4, NOTCH2, WNT2, LTA, NFKB1, WNT5B, WNT11, WNT6, WNT4, WNT3A, WNT3, WNT10B, WNT7A, WNT1, WNT5A, WNT16, SNAI1

Caption: Overview of the intracellular interplay between Notch signalling pathway and EMT circuit and Notch signalling tissue patterning outcomes. (a) Notch signalling is activated by the interaction of the transmembrane Notch receptor with the transmembrane ligand (Delta or Jagged) of a neighbouring cell. This trans-interaction cleaves Notch and causes the release of Notch intracellular domain (NICD) into the cytoplasm. NICD then enters the nucleus where it modulates the transcription of many target genes—it activates Notch, Jagged and Snail, and inhibits Delta. Glycosylation of Notch receptor by Fringe increases the affinity of Notch to bind to Delta and reduces that to Jagged. The EMT regulatory circuit consists of two mutual-inhibitory feedback circuits, each between an EMT-inhibiting microRNA (miR) and an EMT-inducing transcription factor (TF): miR-34/SNAIL and miR-200/ZEB. Both the microRNAs translationally inhibit proteins of the Notch pathway—miR-200 inhibits Jagged, and miR-34 inhibits both Notch and Delta. EMT-inducing signals (Iext) such as Wnt and TGFβ can induce EMT by activating Snail. (b) Notch-Delta signalling creates an intercellular toggle switch leading neighbouring cells to adopt alternate fates—Sender cell (low Notch (receptor), high Delta (ligand)) and Receiver cell (high Notch (receptor), low Delta (ligand)), giving rise to a checkerboard-like pattern (lateral inhibition). (c) Notch-Jagged signalling creates an intercellular double positive feedback loop leading neighbouring cells to adopt similar fates (high Notch (receptor), high Jagged (ligand)), thereby propagating or inducing the same fate across the tissue (lateral induction).
Paper: Notch-Jagged signalling can give rise to clusters of cells exhibiting a hybrid epithelial/mesenchymal phenotype. Marcelo Boareto, et al. J R Soc Interface. 2016 May;13(118):20151106. PMC4892257, F1
Pathway figure: Intracellular interplay between Notch signalling pathway and EMT circuit and Notch signalling tissue patterning outcomes
